Pathway figure: Proposed ferritin-mediated feed-forward inflammatory loop
Paper: Hyperferritinemia and inflammation. Kate F Kernan, et al. Int Immunol. 2017 Nov;29(9):401-409. PMC5890889, F4
Candidate Homo sapiens genes, from OCR of the figure and alias matching: TLR9, CD163, HMOX1

Caption: Proposed ferritin-mediated feed-forward inflammatory loop. In the setting of ongoing infection, CpG DNA from viral or bacterial pathogens triggers TLR9-mediated signaling. This TLR9 stimulation has been shown to activate inflammasome activity, leading to IL-1β and IL-18 production (, ). IL-1β activation can then in turn increase the translation of FTH mRNA through direct interaction with the 5′ UTR (). Through ferritin’s induction of IL-1β () and TLR9 (), a positive feed back loop would ensue where the generation of ferritin downstream of TLR9 activation would lead to increased amplification of inflammatory signals. Parallel to CpG DAMP-related signaling, infection would be expected to increase the production of free hemoglobin, hemoglobin–haptoglobin complexes (, ) and activated CD163+ macrophages, a major cellular producer of ferritin (, ). This increased ferritin production could then further amplify the inflammatory loop (, ) as well as directly alter lymphocyte function (). Blue text refers to potential therapeutics targeted to steps in the pathway, including using intravenous gamma globulin (IVIG) to clear viral infection and CpG DNA, using plasma exchange (PLEX) for clearance of free hemoglobin and hemoglobin–haptoglobin complexes, as well as free ferritin, using specific anti-IFN-γ antibodies, IL-1RA or IL-18-binding protein (IL-18 BP) or using glyburide to target inflammasome activation.
